AMP biosynthesis via de novo pathway in Ehrlichia canis (strain Jake)

Class: Purine metabolism

Sub-pathway: AMP from IMP
Step 1 of 2: Adenylosuccinate synthetase, gene purA (Ecaj_0564), UniProt Q3YRQ6, EC 6.3.4.4
  IMP + L-aspartate + GTP = N(6)-(1,2-dicarboxyethyl)-AMP + GDP + phosphate + 2 H(+) [RHEA:15753]
  Cofactors: Mg(2+)
  Location: Cytoplasm
  Evidence for the pathway: by sequence model
